NGF signalling
Organism: Homo sapiens
Source: CellChatDB v2

Ligand -> receptor pairs (+ joins subunits):
NGF -> NGFR (secreted signaling; KEGG: hsa04060)
KLK3 -> NGFR (secreted signaling; KEGG: hsa04060)

Ligand-side genes: KLK3 (Prostate-specific antigen); NGF (Beta-nerve growth factor)
Receptor genes: NGFR (Tumor necrosis factor receptor superfamily member 16)